Text mining of the figure suggests these Homo sapiens genes: CD63, NFIL3, IL1RN, FTL, IGHG3, INS, SLC2A3, TGFB1, CLU
Text mining of the figure suggests these Mus musculus genes: Cd63, Nfil3, Il1rn, Ighg3, Slc2a3, Tgfb1, Clu

Caption: Functional associations of genes identified by discriminant function analysis (DFA) in patients with juvenile rheumatoid arthritis (JRA) who were undergoing treatment. Tabular data from the this analysis was analyzed using Pathway Assist software. The graphical output delineating a functionally related network of genes is shown. Genes that were associated with disease or treatment response are represented as red ovals. Major biologic processes related to these genes are represented as yellow rectangles. White ovals represent genes that are functionally related to the genes used for analysis. Orange hexagons represent classes of small molecules associated with the genes analyzed, and orange circles represent specific small molecules associated with the genes analyzed. Green squares signify that a defined regulatory relationship exits between genes. Blue squares signify that a putative regulatory relationship between genes has been identified but not biochemically defined. +, positive regulation; -, negative regulation.
Paper: Novel approaches to gene expression analysis of active polyarticular juvenile rheumatoid arthritis. James N Jarvis, et al. Arthritis Res Ther. 2004;6(1):R15-R32. PMC400410, F5
Pathway figure: Functional associations of genes identified by discriminant function analysis (DFA) in patients with juvenile rheumatoid arthritis (JRA) who were undergoing treatment
